Methane metabolism (pathway)

ModelSEED model template for mycobacteria. Each reaction is followed by the functional roles that bring it into a model.

NADP + Formate <=> NADPH + CO2 (rxn00103; conditional)
H2O + ATP + Pyruvate => Phosphate + AMP + Phosphoenolpyruvate + 2 H+ (rxn00147; conditional)
  requires: Phosphoenolpyruvate synthase (EC 2.7.9.2)
Phosphate + Oxaloacetate + H+ <=> H2O + CO2 + Phosphoenolpyruvate (rxn00251; conditional)
  requires: Phosphoenolpyruvate carboxylase (EC 4.1.1.31) OR Phosphoenolpyruvate carboxylase, archaeal (EC 4.1.1.31)
ATP + CoA + Acetate <=> PPi + AMP + Acetyl-CoA (rxn00175; conditional)
  requires: Acetyl-coenzyme A synthetase (EC 6.2.1.1)
Phosphate + Acetyl-CoA <=> CoA + Acetylphosphate (rxn00173; conditional)
  requires: Phosphate acetyltransferase (EC 2.3.1.8)
ATP + Acetate <=> ADP + Acetylphosphate (rxn00225; conditional)
  requires: Acetate kinase (EC 2.7.2.1) OR propionate kinase (EC 2.7.2.15)
2-Phospho-D-glycerate <=> H2O + Phosphoenolpyruvate (rxn00459; conditional)
  requires: Enolase (EC 4.2.1.11)
H2O + (2R)-Phosphosulfolactate <=> Phosphate + (2R)-3-Sulfolactate (rxn04036; conditional)
NAD + (2R)-3-Sulfolactate <=> NADH + H+ + 3-Sulfopyruvate (rxn04934; conditional)
  requires: (R)-2-hydroxyacid dehydrogenase (EC 1.1.1.272)
H+ + 3-Sulfopyruvate <=> CO2 + Sulfoacetaldehyde (rxn04026; conditional)
Phosphoenolpyruvate + Sulfite => (2R)-Phosphosulfolactate (rxn07307; conditional)
  requires: Phosphosulfolactate synthase (EC 4.4.1.19)
ATP + L-Threonine + 7-mercaptoheptanoic acid <=> ADP + Phosphate + H+ + 7-mercaptoheptanoylthreonine (rxn10425; gapfilling)
ATP + 7-mercaptoheptanoylthreonine <=> ADP + H+ + HTP (rxn10475; conditional)
Methyl CoM + HTP <=> Methane + CoM-S-S-CoB (rxn03127; conditional)
  requires: Methyl coenzyme M reductase I alpha subunit (EC 2.8.4.1) OR Methyl coenzyme M reductase gamma subunit (EC 2.8.4.1) OR Methyl coenzyme M reductase alpha subunit (EC 2.8.4.1) OR Methyl coenzyme M reductase beta subunit (EC 2.8.4.1) OR coenzyme-B sulfoethylthiotransferase (EC 2.8.4.1)
NADH + O2 + H+ + Methane <=> H2O + NAD + Methanol (rxn00843; conditional)
NAD + Methanol <=> NADH + Formaldehyde + H+ (rxn00430; conditional)
  requires: methanol dehydrogenase (EC 1.1.1.244)
H2O + NAD + Formaldehyde <=> NADH + Formate + 2 H+ (rxn00429; conditional)
NAD + 1-Hydroxypentane-1,2,5-tricarboxylate <=> NADH + CO2 + 2-Oxopimelate (rxn11745; gapfilling)
H2O + Acetyl-CoA + 2-Oxopimelate <=> CoA + H+ + (R)-(homo)3citrate (rxn11859; conditional)
(R)-(homo)3citrate <=> H2O + cis-(homo)3aconitate (rxn10596; gapfilling)
H2O + cis-(homo)3aconitate <=> (-)threo-iso(homo)3citrate (rxn10469; gapfilling)
NAD + 1-Hydroxyhexane-1,2,6-tricarboxylate <=> NADH + CO2 + 2-Oxosuberate (rxn11746; gapfilling)
H+ + 2-Oxosuberate <=> CO2 + 7-oxoheptanoic acid (rxn11855; gapfilling)
H2O + 2 S-Adenosyl-L-methionine + p-hydroxyphenylpyruvate + 4--1-D-Ribitylamino-5-aminouracil => NH3 + 2 L-Methionine + 2 H+ + Oxalate + 2 5'-Deoxyadenosine + 7,8-didemethyl-8-hydroxy-5-deazariboflavin (rxn16233; gapfilling)
7,8-didemethyl-8-hydroxy-5-deazariboflavin + lactyl-(2)-diphospho-(5')-guanosine => H+ + GMP + Coenzyme F420-0 (rxn16235; gapfilling)
L-Glutamate + GTP + Coenzyme F420-0 => Phosphate + GDP + H+ + Coenzyme F420-1 (rxn16236; gapfilling)
L-Glutamate + GTP + Coenzyme F420-1 => Phosphate + GDP + H+ + Coenzyme F420 (rxn16237; gapfilling)
H+ + Coenzyme F420 + 5,10-Methylenetetrahydromethanopterin <=> Reduced coenzyme F420 + 5,10-Methenyltetrahydromethanopterin (rxn03079; conditional)
  requires: Methylene tetrahydromethanopterin dehydrogenase (EC 1.5.99.9) OR F420-dependent methylenetetrahydromethanopterin dehydrogenase (EC 1.5.99.9) OR 5,10-methenyltetrahydromethanopterin hydrogenase (EC 1.12.98.2) OR methylenetetrahydromethanopterin dehydrogenase (EC 1.5.99.9)
H2O + 5,10-Methenyltetrahydromethanopterin <=> H+ + 5-Formyl-H4MPT (rxn02480; conditional)
  requires: N(5),N(10)-methenyltetrahydromethanopterin cyclohydrolase (EC 3.5.4.27)
Methanofuran + 5-Formyl-H4MPT => H+ + Formylmethanofuran + H4MPT (rxn02431; conditional)
  requires: Formylmethanofuran--tetrahydromethanopterin N-formyltransferase (EC 2.3.1.101)
Formaldehyde + H4MPT <=> H2O + 5,10-Methylenetetrahydromethanopterin (rxn07847; gapfilling)
Reduced coenzyme F420 + 5,10-Methylenetetrahydromethanopterin <=> Coenzyme F420 + 5-Methyl-H4MPT (rxn03085; conditional)
  requires: F420-dependent N(5),N(10)-methylenetetrahydromethanopterin reductase (EC 1.5.99.11)
CoM + 5-Methyl-H4MPT <=> H4MPT + Methyl CoM (rxn03020; conditional)
  requires: N5-methyltetrahydromethanopterin:coenzyme M methyltransferase subunit G (EC 2.1.1.86) OR N5-methyltetrahydromethanopterin:coenzyme M methyltransferase subunit F (EC 2.1.1.86) OR N5-methyltetrahydromethanopterin:coenzyme M methyltransferase subunit E (EC 2.1.1.86) OR N5-methyltetrahydromethanopterin:coenzyme M methyltransferase subunit A (EC 2.1.1.86) OR N5-methyltetrahydromethanopterin:coenzyme M methyltransferase subunit B (EC 2.1.1.86) OR N5-methyltetrahydromethanopterin:coenzyme M methyltransferase subunit H (EC 2.1.1.86) OR N5-methyltetrahydromethanopterin:coenzyme M methyltransferase subunit D (EC 2.1.1.86) OR N5-methyltetrahydromethanopterin:coenzyme M methyltransferase subunit C (EC 2.1.1.86)
Acetyl-CoA + H+ + H4MPT <=> CoA + CO + 5-Methyl-H4MPT (rxn15962; gapfilling)
H2O + CO + Oxidizedferredoxin <=> CO2 + 3 H+ + Reducedferredoxin (rxn07189; conditional)
GTP + H+ + (2S)-2-Phospholactate <=> PPi + lactyl-(2)-diphospho-(5')-guanosine (rxn16234; gapfilling)
H2O + S-Formylglutathione <=> GSH + Formate + H+ (rxn00377; conditional)
O2 + Methanol <=> H2O2 + Formaldehyde (rxn00432; conditional)
  requires: alcohol oxidase (EC 1.1.3.13)
H2O + 2 Formaldehyde <=> Formate + H+ + Methanol (rxn00435; conditional)
Methanol + CoM <=> H2O + Methyl CoM (rxn10568; gapfilling)
(CH3)3N + CoM <=> (CH3)2NH + Methyl CoM (rxn10613; gapfilling)
(CH3)2NH + CoM <=> Methanamine + Methyl CoM (rxn16845; gapfilling)
L-Glutamate + Methanamine <=> NH3 + N-Methyl-L-glutamate (rxn01160; conditional)
ATP + D-fructose-6-phosphate <=> ADP + H+ + D-fructose-1,6-bisphosphate (rxn00545; conditional)
  requires: 6-phosphofructokinase class II (EC 2.7.1.11) OR 6-phosphofructokinase (EC 2.7.1.11)
H2O + D-fructose-1,6-bisphosphate => Phosphate + D-fructose-6-phosphate (rxn00549; conditional)
  requires: Fructose-1,6-bisphosphatase, GlpX type (EC 3.1.3.11) OR Fructose-1,6-bisphosphatase, type V, archaeal (EC 3.1.3.11) OR Fructose-1,6-bisphosphatase, type I (EC 3.1.3.11) OR Fructose-1,6-bisphosphatase, Bacillus type (EC 3.1.3.11)
D-arabino-6-Phospho-hex-3-ulose <=> D-fructose-6-phosphate (rxn03644; conditional)
  requires: 6-phospho-3-hexuloisomerase
ATP + Glycerone <=> ADP + H+ + Glycerone-phosphate (rxn00744; conditional)
  requires: Dihydroxyacetone kinase, ATP-dependent (EC 2.7.1.29) OR Putative dihydroxyacetone kinase (EC 2.7.1.29), ADP-binding subunit OR Putative dihydroxyacetone kinase (EC 2.7.1.29), dihydroxyacetone binding subunit
D-fructose-1,6-bisphosphate <=> Glycerone-phosphate + Glyceraldehyde3-phosphate (rxn00786; conditional)
  requires: Fructose-bisphosphate aldolase class II (EC 4.1.2.13) OR Fructose-bisphosphate aldolase class I (EC 4.1.2.13) OR Fructose-bisphosphate aldolase, archaeal class I (EC 4.1.2.13)
Formaldehyde + D-Xylulose5-phosphate <=> Glyceraldehyde3-phosphate + Glycerone (rxn01048; conditional)
H+ + (CH3)3NO <=> Formaldehyde + (CH3)2NH (rxn01818; conditional)
Formaldehyde + D-Ribulose5-phosphate <=> D-arabino-6-Phospho-hex-3-ulose (rxn03643; conditional)
  requires: D-arabino-3-hexulose 6-phosphate formaldehyde lyase
H2O + FAD + (CH3)3N <=> H+ + (CH3)3NO + FADH2 (rxn01862; conditional)
  requires: trimethylamine-N-oxide reductase (EC 1.6.6.9)
NADH + O2 + (CH3)3N <=> H2O + NAD + (CH3)3NO (rxn03899; conditional)
CoM-S-S-CoB + Dihydromethanophenazine => CoM + HTP + Methanophenazine (rxn03126; conditional)
  requires: CoB--CoM heterodisulfide reductase subunit B (EC 1.8.98.1) OR CoB--CoM heterodisulfide reductase subunit C (EC 1.8.98.1) OR CoB--CoM heterodisulfide reductase subunit A (EC 1.8.98.1)
CoM => Sulfoacetaldehyde (rxn16015; gapfilling)
GSH + Formaldehyde <=> S-(Hydroxymethyl)glutathione (rxn04791; conditional)
NAD + S-(Hydroxymethyl)glutathione <=> NADH + H+ + S-Formylglutathione (rxn04792; conditional)
  requires: S-(hydroxymethyl)glutathione dehydrogenase (EC 1.1.1.284)
Coenzyme F420 + H2 <=> Reduced coenzyme F420 (rxn06299; conditional)
  requires: Coenzyme F420 hydrogenase beta subunit (FrcB) (EC 1.12.98.1) OR Coenzyme F420 hydrogenase gamma subunit (FruG) (EC 1.12.98.1) OR Coenzyme F420 hydrogenase beta subunit (FruB) (EC 1.12.98.1) OR Coenzyme F420 hydrogenase gamma subunit (FrcG) (EC 1.12.98.1) OR Coenzyme F420 hydrogenase alpha subunit (FruA) (EC 1.12.98.1) OR Coenzyme F420 hydrogenase alpha subunit (FrcA) (EC 1.12.98.1) OR coenzyme F420 hydrogenase (EC 1.12.98.1)
5,10-Methenyltetrahydromethanopterin + H2 <=> H+ + 5,10-Methylenetetrahydromethanopterin (rxn06696; conditional)
  requires: 5,10-methenyltetrahydromethanopterin hydrogenase (EC 1.12.98.2)
NADP + 5,10-Methylenetetrahydromethanopterin <=> NADPH + 5,10-Methenyltetrahydromethanopterin (rxn07848; conditional)
H2O + Formylmethanofuran <=> Formate + Methanofuran (rxn07849; conditional)
H2O + cis-(homo)2aconitate <=> (-)threo-iso(homo)2citrate (rxn10468; gapfilling)
(R)-(homo)2citrate <=> H2O + cis-(homo)2aconitate (rxn10595; gapfilling)
H2O + Acetyl-CoA + 2-Oxoadipate <=> CoA + H+ + (R)-(homo)2citrate (rxn11858; conditional)
2 Cytochrome c3+ + Methanol <=> Formaldehyde + 2 Cytochrome c2+ (rxn14207; conditional)
  requires: methanol dehydrogenase (cytochrome c) (EC 1.1.2.7)
L-Serine + H4MPT <=> H2O + Glycine + 5,10-Methylenetetrahydromethanopterin (rxn15964; gapfilling)
ATP + L-Glutamate + Coenzyme F420 => ADP + Phosphate + H+ + Coenzyme F420-3 (rxn16238; gapfilling)
O2 + Methane + p-Hydroquinone <=> H2O + Methanol + C15602 (rxn16360; gapfilling)
Methanamine + CoM <=> NH3 + Methyl CoM (rxn16844; gapfilling)